# (GlcNAc)2 (LFuc)1 (Man)3
KEGG glycan G00286

Properties:
Mass: 1057
Composition: (GlcNAc)2 (LFuc)1 (Man)3

References:
Yamashita K et al. Characteristics of asparagine-linked sugar chains of sphingolipid activator protein 1 purified from normal human liver and GM1 gangliosidosis (type 1) liver. Biochemistry 29:3030-9 (1990) PMID:2110822
Katoh H et al. The structure of the asparagine-linked sugar chains of bovine brain ribonuclease. Carbohydr Res 195:273-93 (1990) PMID:2331705
Kurahashi T et al. Determination of a sugar chain and its linkage site on a glycoprotein TIME-EA4 from silkworm diapause eggs by means of LC-ESI-Q-TOF-MS and MS/MS. Bioorg Med Chem 10:1703-10 (2002) PMID:11937329
Cipollo JF et al. The fine structure of Caenorhabditis elegans N-glycans. J Biol Chem 277:49143-57 (2002) PMID:12361949
Oda Y et al. A new fungal lectin recognizing alpha(1-6)-linked fucose in the N-glycan. J Biol Chem 278:32439-47 (2003) PMID:12788923
